A compound

Properties
* Formula: C7H5O2S. Na
* Exact mass: 175.9908
* Mol weight: 176.1682

This compound is Sodium thiosalicylate.
KEGG compound C08171
Also called: 2-Mercapto-benzoic acid, monosodium salt

Comment
* Same as: D00971

Cross-references
* CAS: 134-23-6
* PubChem: 10371
* ChEBI: 9182
* NIKKAJI: J26.962J
